Regulon: LexA regulon
Organism: Clostridium scindens ATCC 35704
Source: RegPrecise 3
Regulator type: Transcription factor
Regulation mode: repressor
Size: 6 genes in 4 operons
Method: comparative genomics reconstruction; positions are relative to the first gene's start codon
Biological process: SOS response
Effector: DNA damage
Regulator family: LexA
Regulator locus tag: CLOSCI_00491
Regulog: LexA - Clostridia-3

Regulated operons:
- lexA. Sites: GAAAACATTTGTTTGT at -129 (score 4.8); TCGAACGCATGTTTGT at -81 (score 4.8); TCGAACATATTTTCTA at -44 (score 4.9). Genes: lexA (CLOSCI_00491): SOS-response repressor and protease LexA (EC 3.4.21.88).
- recA-recX. Site: ACGAACGTTCGTTCGA at -38 (score 5). Genes: recA (CLOSCI_01391): Recombination protein A; recX (CLOSCI_01392): regulatory protein RecX.
- COG4277-BACPEC_02112. Sites: AAGAACATATGTTTGT at -66 (score 5.4); ACAAACGTATGTTCTT at -37 (score 5.1). Genes: COG4277 (CLOSCI_01206): Predicted DNA-binding protein with the Helix-hairpin-helix motif; BACPEC_02112 (CLOSCI_01207): Uracil-DNA glycosylase, family 1.
- PF01476. Sites: TAGAAAATATGTTCGA at -141 (score 4.9); ACAAACATGCGTTCGA at -104 (score 4.8); ACAAACAAATGTTTTC at -56 (score 4.8). Genes: PF01476 (CLOSCI_00492): Peptidoglycan-binding lysin domain.
